NAD de novo biosynthesis IV (anaerobic)

Organisms with evidence: Escherichia coli str. K-12 substr. MG1655, Arabidopsis thaliana, Nicotiana tabacum, Homo sapiens, Nicotiana rustica, Saccharomyces cerevisiae
Source: MetaCyc

Identifier: PWY-8277
Synonyms: nicotinamide adenine dinucleotide biosynthesis
Pathway class: NAD Biosynthesis
Expected taxonomic range: Archaea; Bacteria

Steps:
1. L-aspartate + fumarate => H+ + 2-iminosuccinate + succinate (EC 1.5.98.-; RXN-9772)
   enzyme: L-aspartate oxidase [Escherichia coli], encoded by nadB (b2574); cofactors: FAD; located in cytosol
2. 2-iminosuccinate + glycerone phosphate => quinolinate + 2 H2O + phosphate (EC 2.5.1.72; QUINOLINATE-SYNTHA-RXN)
   enzyme: quinolinate synthase, gene not recorded
   enzyme: quinolinate synthase [Escherichia coli], encoded by nadA (b0750); cofactors: a [4Fe-4S] iron-sulfur cluster; inhibited by oxygen; located in cytosol
   enzyme: quinolinate synthase [Arabidopsis thaliana], encoded by At5g50210; located in chloroplast
3. 5-phospho-α-D-ribose 1-diphosphate + quinolinate + 2 H+ => β-nicotinate D-ribonucleotide + diphosphate + CO2 (EC 2.4.2.19; QUINOPRIBOTRANS-RXN)
   enzyme: quinolinate phosphoribosyltransferase (decarboxylating) [Nicotiana tabacum], encoded by pTQPT1 (LOC107829122)
   enzyme: quinolinate phosphoribosyltransferase (decarboxylating), gene not recorded
   enzyme: quinolinate phosphoribosyltransferase (decarboxylating), gene not recorded (protein QPT subunit); activated by Mg2+; inhibited by picolinate
   enzyme: nicotinate-nucleotide pyrophosphorylase [Homo sapiens], encoded by QPRT (Q15274)
   enzyme: quinolinate phosphoribosyltransferase (decarboxylating) [Escherichia coli], encoded by nadC (b0109); cofactors: Mg2+; inhibited by phthalate (competitive), diphosphate (noncompetitive), β-nicotinate D-ribonucleotide (competitive), β-D-fructose 1,6-bisphosphate (competitive); located in cytosol
   enzyme: quinolinate phosphoribosyltransferase (decarboxylating) [Nicotiana rustica], encoded by pRQPT1 (Q9SMC1)
   enzyme: quinolinate phosphoribosyl transferase (decarboxylating) [Saccharomyces cerevisiae], encoded by BNA6 (YFR047C)
   enzyme: quinolinate phosphoribosyl transferase (decarboxylating) [Arabidopsis thaliana], encoded by At2g01350; located in chloroplast
4. β-nicotinate D-ribonucleotide + ATP + H+ => nicotinate adenine dinucleotide + diphosphate (EC 2.7.7.18; NICONUCADENYLYLTRAN-RXN)
   enzyme: nicotinamide mononucleotide adenylyltransferase [Homo sapiens], encoded by NMNAT3 (FKSG76), NMNAT2 (Q9BZQ4), NMNAT1 (Q9HAN9)
   enzyme: nicotinate mononucleotide adenylyltransferase, gene not recorded
   enzyme: nicotinate nucleotide adenylyltransferase [Saccharomyces cerevisiae], encoded by NMA2 (YGR010W)
   enzyme: nicotinate nucleotide adenylyltransferase [Saccharomyces cerevisiae], encoded by NMA1 (YLR328W); activated by Ni2+; inhibited by Hg2+
   enzyme: nicotinate-mononucleotide adenylyltransferase [Escherichia coli], encoded by nadD (b0639); cofactors: Mg2+; activated by K+; located in cytosol
5. ATP + nicotinate adenine dinucleotide + L-glutamine + H2O => H+ + L-glutamate + AMP + diphosphate + NAD+ (EC 6.3.5.1; NAD-SYNTH-GLN-RXN)
   enzyme: glutamine-dependent NAD(+) synthetase [Homo sapiens], encoded by NADSYN1 (Q6IA69)
   enzyme: NAD+ synthetase, glutamine dependent [Escherichia coli], encoded by nadE (b1740); located in cytosol
   enzyme: NAD synthetase (glutamine dependent), gene not recorded
   enzyme: glutamine-dependent NAD synthase, gene not recorded
   enzyme: glutamine-dependent NAD(+) synthetase [Saccharomyces cerevisiae], encoded by QNS1
6. ammonium + ATP + nicotinate adenine dinucleotide => H+ + AMP + diphosphate + NAD+ (EC 6.3.1.5; NAD-SYNTH-NH3-RXN)
   enzyme: NAD+ synthetase, NH3-dependent [Escherichia coli], encoded by nadE (b1740); cofactors: Mg2+; inhibited by psicofuranine, AMP, ADP, 3'-deoxyadenosine, decoyinine, adenosine; located in cytosol
   follows step 4

Genes (18): nadB, nadA, At5g50210, pTQPT1, QPRT, nadC, pRQPT1, BNA6, At2g01350, NMNAT3, NMNAT2, NMA2, NMNAT1, NMA1, nadD, NADSYN1, nadE, QNS1
